Equation: tRNA(Ser) + L-serine + ATP = L-seryl-tRNA(Ser) + AMP + diphosphate + H(+)
Left side:
- tRNA(Ser): GENERIC:9669; reactive part AMP 3'-end residue (CHEBI:78442)
- L-serine [L-serine zwitterion]: CHEBI:33384; formula C3H7NO3, charge 0; SMILES [NH3+][C@@H](CO)C(=O)[O-]
- ATP [ATP(4−)]: CHEBI:30616; formula C10H12N5O13P3, charge -4; SMILES Nc1ncnc2c1ncn2[C@@H]1O[C@H](COP(=O)([O-])OP(=O)([O-])OP(=O)([O-])[O-])[C@@H](O)[C@H]1O
Right side:
- L-seryl-tRNA(Ser): GENERIC:9703; reactive part 3'-(L-seryl)adenylyl group (CHEBI:78533)
- AMP [adenosine 5'-monophosphate(2−)]: CHEBI:456215; formula C10H12N5O7P, charge -2; SMILES Nc1ncnc2c1ncn2[C@@H]1O[C@H](COP(=O)([O-])[O-])[C@@H](O)[C@H]1O
- diphosphate [diphosphate(3−)]: CHEBI:33019; formula HO7P2, charge -3; SMILES O=P([O-])([O-])OP(=O)([O-])O
- H(+) [hydron]: CHEBI:15378; formula H, charge 1; SMILES [H+]
Reaction SMILES (left to right): *P(=O)([O-])OC[C@H]1O[C@@H](N2C=NC3=C(N)N=CN=C32)[C@H](O)[C@@H]1O.[NH3+][C@@H](CO)C(=O)[O-].NC1=NC=NC2=C1N=CN2[C@@H]1O[C@H](COP(=O)([O-])OP(=O)([O-])OP(=O)([O-])[O-])[C@@H](O)[C@H]1O>>*P(=O)([O-])OC[C@H]1O[C@@H](N2C=NC3=C2N=CN=C3N)[C@H](O)[C@@H]1OC(=O)[C@@H](N)CO.NC1=NC=NC2=C1N=CN2[C@@H]1O[C@H](COP(=O)([O-])[O-])[C@@H](O)[C@H]1O.O=P([O-])([O-])OP(=O)([O-])O.[H+]
Status: approved, chemically balanced.

- Prochlorococcus marinus (strain SARG / CCMP1375 / SS120): serS (Q7VAZ8; by sequence model)
- Prochlorococcus marinus subsp. pastoris (strain CCMP1986 / NIES-2087 / MED4): serS (Q7V0R7; by sequence model)
- Prosthecochloris aestuarii (strain DSM 271 / SK 413): serS (B4S6M3; by sequence model)
- Proteus mirabilis (strain HI4320): serS (B4EV93; by sequence model)
- Pseudarthrobacter chlorophenolicus (strain ATCC 700700 / DSM 12829 / CIP 107037 / JCM 12360 / KCTC 9906 / NCIMB 13794 / A6) (Arthrobacter chlorophenolicus): serS (B8H9Q1; by sequence model)
- Pseudoalteromonas atlantica (strain T6c / ATCC BAA-1087): serS (Q15T16; by sequence model)
- Pseudoalteromonas translucida (strain TAC 125): serS (Q3IH21; by sequence model)
- Pseudomonas aeruginosa (strain ATCC 15692 / DSM 22644 / CIP 104116 / JCM 14847 / LMG 12228 / 1C / PRS 101 / PAO1): serS (Q9I0M6; by sequence model)
- Pseudomonas aeruginosa (strain LESB58): serS (B7UW10; by sequence model)
- Pseudomonas aeruginosa (strain UCBPP-PA14): serS (Q02NA4; by sequence model)
- Pseudomonas entomophila (strain DSM 28517 / CCUG 61470 / CECT 7985 / L48): serS (Q1IBD0; by sequence model)
- Pseudomonas fluorescens (strain ATCC BAA-477 / NRRL B-23932 / Pf-5): serS (Q4K9V7; by sequence model)
- Pseudomonas fluorescens (strain Pf0-1): serS (Q3KA84; by sequence model)
- Pseudomonas fluorescens (strain SBW25): serS (C3JY54; by sequence model)
- Pseudomonas paraeruginosa (strain DSM 24068 / PA7) (Pseudomonas aeruginosa (strain PA7)): serS (A6V4H5; by sequence model)
- Pseudomonas putida (strain ATCC 47054 / DSM 6125 / CFBP 8728 / NCIMB 11950 / KT2440): serS (Q88FT2; by sequence model)
- Pseudomonas putida (strain ATCC 700007 / DSM 6899 / JCM 31910 / BCRC 17059 / LMG 24140 / F1): serS (A5W1H6; by sequence model)
- Pseudomonas putida (strain GB-1): serS (B0KLW8; by sequence model)
- Pseudomonas putida (strain W619): serS (B1JBE0; by sequence model)
- Pseudomonas savastanoi pv. phaseolicola (strain 1448A / Race 6) (Pseudomonas syringae pv. phaseolicola (strain 1448A / Race 6)): serS (Q48H74; by sequence model)
- Pseudomonas syringae pv. syringae (strain B728a): serS (Q4ZRL5; by sequence model)
- Pseudomonas syringae pv. tomato (strain ATCC BAA-871 / DC3000): serS (Q87ZS9; by sequence model)
- Pseudothermotoga lettingae (strain ATCC BAA-301 / DSM 14385 / NBRC 107922 / TMO) (Thermotoga lettingae): serS (A8F3R6; by sequence model)
- Psychrobacter arcticus (strain DSM 17307 / VKM B-2377 / 273-4): serS (Q4FR92; by sequence model)
- Psychrobacter cryohalolentis (strain ATCC BAA-1226 / DSM 17306 / VKM B-2378 / K5): serS (Q1Q9M6; by sequence model)
- Psychrobacter sp. (strain PRwf-1): serS (A5WFN9; by sequence model)
- Psychromonas ingrahamii (strain DSM 17664 / CCUG 51855 / 37): serS (A1SVE4; by sequence model)
- Pyrobaculum aerophilum (strain ATCC 51768 / DSM 7523 / JCM 9630 / CIP 104966 / NBRC 100827 / IM2): serS (Q8ZTP4; by sequence model)
- Pyrobaculum calidifontis (strain DSM 21063 / JCM 11548 / VA1): serS (A3MX52; by sequence model)
- Pyrobaculum islandicum (strain DSM 4184 / JCM 9189 / GEO3): serS (A1RRX4; by sequence model)
- Pyrobaculum neutrophilum (strain DSM 2338 / JCM 9278 / NBRC 100436 / V24Sta) (Thermoproteus neutrophilus): serS (B1Y9Y4; by sequence model)
- Pyrococcus abyssi (strain GE5 / Orsay): serS (Q9UZ21; by sequence model)
- Pyrococcus furiosus (strain ATCC 43587 / DSM 3638 / JCM 8422 / Vc1): serS (Q8U1K2; by sequence model)
- Pyrococcus horikoshii (strain ATCC 700860 / DSM 12428 / JCM 9974 / NBRC 100139 / OT-3): serS (O58441; by sequence model)
- Ralstonia nicotianae (strain ATCC BAA-1114 / GMI1000) (Ralstonia solanacearum): serS (Q8XWY3; by sequence model)
- Ralstonia pickettii (strain 12J): serS (B2U9Y5; by sequence model)
- Rattus norvegicus (Rat): Sars1 (Q6P799; by similarity)
- Rhizobium etli (strain ATCC 51251 / DSM 11541 / JCM 21823 / NBRC 15573 / CFN 42): serS (Q2K967; by sequence model)
- Rhizobium etli (strain CIAT 652): serS (B3PXU3; by sequence model)
- Rhizobium johnstonii (strain DSM 114642 / LMG 32736 / 3841) (Rhizobium leguminosarum bv. viciae): serS (Q1MHM2; by sequence model)
- Rhizobium leguminosarum bv. trifolii (strain WSM2304): serS (B5ZMG0; by sequence model)
- Rhizobium meliloti (strain 1021) (Ensifer meliloti) (Sinorhizobium meliloti): serS (Q92Q22; by sequence model)
- Rhizobium rhizogenes (strain K84 / ATCC BAA-868) (Agrobacterium radiobacter): serS (B9JEH1; by sequence model)
- Rhizorhabdus wittichii (strain DSM 6014 / CCUG 31198 / JCM 15750 / NBRC 105917 / EY 4224 / RW1) (Sphingomonas wittichii): serS (A5V3Y9; by sequence model)
- Rhodococcus jostii (strain RHA1): serS (Q0S9E8; by sequence model)
- Rhodococcus opacus (strain B4): serS (C1B914; by sequence model)
- Rhodopirellula baltica (strain DSM 10527 / NCIMB 13988 / SH1): serS (Q7UXX6; by sequence model)
- Rhodopseudomonas palustris (strain ATCC BAA-98 / CGA009): serS (Q6N5X5; by sequence model)
- Rhodopseudomonas palustris (strain BisA53): serS (Q07N47; by sequence model)
- Rhodopseudomonas palustris (strain BisB18): serS (Q214W8; by sequence model)
- Rhodopseudomonas palustris (strain BisB5): serS (Q136H4; by sequence model)
- Rhodopseudomonas palustris (strain HaA2): serS (Q2IWG6; by sequence model)
- Rhodopseudomonas palustris (strain TIE-1): serS (B3Q6H9; by sequence model)
- Rhodospirillum centenum (strain ATCC 51521 / SW): serS (B6ISM1; by sequence model)
- Rhodospirillum rubrum (strain ATCC 11170 / ATH 1.1.1 / DSM 467 / LMG 4362 / NCIMB 8255 / S1): serS (Q2RTH5; by sequence model)
- Rickettsia africae (strain ESF-5): serS (C3PLR3; by sequence model)
- Rickettsia akari (strain Hartford): serS (A8GPX3; by sequence model)
- Rickettsia bellii (strain OSU 85-389): serS (A8GY58; by sequence model)
- Rickettsia bellii (strain RML369-C): serS (Q1RKF4; by sequence model)
- Rickettsia canadensis (strain McKiel): serS (A8EZY3; by sequence model)
- Rickettsia conorii (strain ATCC VR-613 / Malish 7): serS (Q92GA7; by sequence model)
- Rickettsia felis (strain ATCC VR-1525 / URRWXCal2) (Rickettsia azadi): serS (Q4UK35; by sequence model)
- Rickettsia massiliae (strain Mtu5): serS (A8F2S3; by sequence model)
- Rickettsia peacockii (strain Rustic): serS (C4K208; by sequence model)
- Rickettsia prowazekii (strain Madrid E): serS (Q9ZCG5; by sequence model)
- Rickettsia rickettsii (strain Iowa): serS (B0BV96; by sequence model)
- Rickettsia rickettsii (strain Sheila Smith): serS (A8GTQ7; by sequence model)
- Rickettsia typhi (strain ATCC VR-144 / Wilmington): serS (Q68VW6; by sequence model)
- Rippkaea orientalis (strain PCC 8801 / RF-1) (Cyanothece sp. (strain PCC 8801)): serS (B7JY63; by sequence model)
- Roseiflexus castenholzii (strain DSM 13941 / HLO8): serS (A7NJB8; by sequence model)
- Roseiflexus sp. (strain RS-1): serS (A5UYX1; by sequence model)
- Roseobacter denitrificans (strain ATCC 33942 / OCh 114) (Erythrobacter sp. (strain OCh 114)) (Roseobacter denitrificans): serS (Q166J5; by sequence model)
- Rubrobacter xylanophilus (strain DSM 9941 / JCM 11954 / NBRC 16129 / PRD-1): serS (Q1AX26; by sequence model)
- Ruegeria pomeroyi (strain ATCC 700808 / DSM 15171 / DSS-3) (Silicibacter pomeroyi): serS (Q5LR07; by sequence model)
- Ruegeria sp. (strain TM1040) (Silicibacter sp.): serS (Q1GHY9; by sequence model)
- Saccharolobus islandicus (strain L.S.2.15 / Lassen #1) (Sulfolobus islandicus): serS (C3MQH9; by sequence model)
- Saccharolobus islandicus (strain M.14.25 / Kamchatka #1) (Sulfolobus islandicus): serS (C3MW57; by sequence model)
- Saccharolobus islandicus (strain M.16.27) (Sulfolobus islandicus): serS (C3N6A0; by sequence model)
- Saccharolobus islandicus (strain M.16.4 / Kamchatka #3) (Sulfolobus islandicus): serS (C4KHR4; by sequence model)
- Saccharolobus islandicus (strain Y.G.57.14 / Yellowstone #1) (Sulfolobus islandicus): serS (C3NEQ7; by sequence model)
- Saccharolobus islandicus (strain Y.N.15.51 / Yellowstone #2) (Sulfolobus islandicus): serS (C3NGY7; by sequence model)
- Saccharolobus solfataricus (strain ATCC 35092 / DSM 1617 / JCM 11322 / P2) (Sulfolobus solfataricus): serS (O33780; by sequence model)
- Saccharophagus degradans (strain 2-40 / ATCC 43961 / DSM 17024): serS (Q21K22; by sequence model)
- Salinibacter ruber (strain DSM 13855 / M31): serS (Q2S1G4; by sequence model)
- Salmonella agona (strain SL483): serS (B5F146; by sequence model)
- Salmonella arizonae (strain ATCC BAA-731 / CDC346-86 / RSK2980): serS (A9MHZ1; by sequence model)
- Salmonella choleraesuis (strain SC-B67): serS (Q57R38; by sequence model)
- Salmonella dublin (strain CT_02021853): serS (B5FQ36; by sequence model)
- Salmonella enteritidis PT4 (strain P125109): serS (B5QYP4; by sequence model)
- Salmonella gallinarum (strain 287/91 / NCTC 13346): serS (B5R8I1; by sequence model)
- Salmonella heidelberg (strain SL476): serS (B4TD24; by sequence model)
- Salmonella newport (strain SL254): serS (B4T128; by sequence model)
- Salmonella paratyphi A (strain AKU_12601): serS (B5BBR2; by sequence model)
- Salmonella paratyphi A (strain ATCC 9150 / SARB42): serS (Q5PGI6; by sequence model)
- Salmonella paratyphi B (strain ATCC BAA-1250 / SPB7): serS (A9N7X6; by sequence model)
- Salmonella paratyphi C (strain RKS4594): serS (C0PXT0; by sequence model)
- Salmonella schwarzengrund (strain CVM19633): serS (B4TRS5; by sequence model)
- Salmonella typhi: serS (P67564; by sequence model)
- Salmonella typhimurium (strain LT2 / SGSC1412 / ATCC 700720): serS (P67563; by sequence model)
- Schizosaccharomyces pombe (strain 972 / ATCC 24843) (Fission yeast): SPAC29A4.15 (O14018; by similarity); dia4 (Q9UTB2; by similarity)
- Serratia proteamaculans (strain 568): serS (A8GCF0; by sequence model)
- Shewanella amazonensis (strain ATCC BAA-1098 / SB2B): serS (A1S6H5; by sequence model)
- Shewanella baltica (strain OS155 / ATCC BAA-1091): serS (A3D4J4; by sequence model)
- Shewanella baltica (strain OS185): serS (A6WNG1; by sequence model)
- Shewanella baltica (strain OS195): serS (A9L269; by sequence model)
- Shewanella baltica (strain OS223): serS (B8EET7; by sequence model)
- Shewanella denitrificans (strain OS217 / ATCC BAA-1090 / DSM 15013): serS (Q12NE5; by sequence model)
- Shewanella frigidimarina (strain NCIMB 400): serS (Q083B6; by sequence model)
- Shewanella halifaxensis (strain HAW-EB4): serS (B0TUP4; by sequence model)
- Shewanella loihica (strain ATCC BAA-1088 / PV-4): serS (A3QEI8; by sequence model)
- Shewanella oneidensis (strain ATCC 700550 / JCM 31522 / CIP 106686 / LMG 19005 / NCIMB 14063 / MR-1): serS (Q8EEQ9; by sequence model)
- Shewanella pealeana (strain ATCC 700345 / ANG-SQ1): serS (A8H4R2; by sequence model)
- Shewanella piezotolerans (strain WP3 / JCM 13877): serS (B8CP82; by sequence model)
- Shewanella putrefaciens (strain CN-32 / ATCC BAA-453): serS (A4Y6Z5; by sequence model)
- Shewanella sediminis (strain HAW-EB3): serS (A8FV67; by sequence model)
- Shewanella sp. (strain ANA-3): serS (A0KWW5; by sequence model)
- Shewanella sp. (strain MR-4): serS (Q0HIS7; by sequence model)
- Shewanella sp. (strain MR-7): serS (Q0HV57; by sequence model)
- Shewanella sp. (strain W3-18-1): serS (A1RJJ4; by sequence model)
- Shewanella woodyi (strain ATCC 51908 / MS32): serS (B1KG49; by sequence model)
- Shigella boydii serotype 18 (strain CDC 3083-94 / BS512): serS (B2TUI5; by sequence model)
- Shigella boydii serotype 4 (strain Sb227): serS (Q323L0; by sequence model)
- Shigella dysenteriae serotype 1 (strain Sd197): serS (Q32E12; by sequence model)
- Shigella flexneri: serS (P0A8L4; by sequence model)
- Shigella flexneri serotype 5b (strain 8401): serS (Q0T8M9; by sequence model)
- Shigella sonnei (strain Ss046): serS (Q3Z3M7; by sequence model)
- Shouchella clausii (strain KSM-K16) (Alkalihalobacillus clausii): serS (Q5WM19; by sequence model)
- Sinorhizobium fredii (strain NBRC 101917 / NGR234): serS (C3MBU2; by sequence model)
- Sinorhizobium medicae (strain WSM419) (Ensifer medicae): serS (A6U8N8; by sequence model)
- Sodalis glossinidius (strain morsitans): serS (Q2NTY9; by sequence model)
- Solibacter usitatus (strain Ellin6076): serS (Q024V4; by sequence model)
- Solidesulfovibrio magneticus (strain ATCC 700980 / DSM 13731 / RS-1) (Desulfovibrio magneticus): serS (C4XHA0; by sequence model)
- Sorangium cellulosum (strain So ce56) (Polyangium cellulosum (strain So ce56)): serS (A9FM88; by sequence model)
- Sphingopyxis alaskensis (strain DSM 13593 / LMG 18877 / RB2256) (Sphingomonas alaskensis): serS (Q1GV79; by sequence model)
- Staphylococcus aureus (strain COL): serS (Q5HJY7; by sequence model)
- Staphylococcus aureus (strain JH1): serS (A6TXF9; by sequence model)
- Staphylococcus aureus (strain JH9): serS (A5INQ0; by sequence model)
- Staphylococcus aureus (strain MRSA252): serS (Q6GKT6; by sequence model)
- Staphylococcus aureus (strain MSSA476): serS (Q6GD81; by sequence model)
- Staphylococcus aureus (strain MW2): serS (Q8NYY2; by sequence model)
- Staphylococcus aureus (strain Mu3 / ATCC 700698): serS (A7WWP0; by sequence model)
- Staphylococcus aureus (strain Mu50 / ATCC 700699): serS (P61083; by sequence model)
- Staphylococcus aureus (strain N315): serS (P99178; by sequence model)
- Staphylococcus aureus (strain NCTC 8325 / PS 47): serS (P95689)
- Staphylococcus aureus (strain Newman): serS (A6QD48; by sequence model)
- Staphylococcus aureus (strain USA300 / TCH1516): serS (A8YYT2; by sequence model)
- Staphylococcus aureus (strain USA300): serS (Q2FKP7; by sequence model)
- Staphylococcus aureus (strain bovine RF122 / ET3-1): serS (Q2YUR2; by sequence model)
- Staphylococcus carnosus (strain TM300): serS (B9DPW5; by sequence model)
- Staphylococcus epidermidis (strain ATCC 12228 / FDA PCI 1200): serS (Q8CU95; by sequence model)
- Staphylococcus epidermidis (strain ATCC 35984 / DSM 28319 / BCRC 17069 / CCUG 31568 / BM 3577 / RP62A): serS (Q5HK07; by sequence model)
- Staphylococcus haemolyticus (strain JCSC1435): serS (Q4LAK8; by sequence model)
- Staphylococcus saprophyticus subsp. saprophyticus (strain ATCC 15305 / DSM 20229 / NCIMB 8711 / NCTC 7292 / S-41): serS (Q4A172; by sequence model)
- Staphylothermus marinus (strain ATCC 43588 / DSM 3639 / JCM 9404 / F1): serS (A3DP85; by sequence model)
- Stenotrophomonas maltophilia (strain K279a): serS (B2FKE4; by sequence model)
- Stenotrophomonas maltophilia (strain R551-3): serS (B4SP40; by sequence model)
- Streptococcus agalactiae serotype III (strain NEM316): serS (P67565; by sequence model)
- Streptococcus agalactiae serotype Ia (strain ATCC 27591 / A909 / CDC SS700): serS (Q3K326; by sequence model)
- Streptococcus agalactiae serotype V (strain ATCC BAA-611 / 2603 V/R): serS (P67566; by sequence model)
- Streptococcus equi subsp. equi (strain 4047): serS (C0M858; by sequence model)
- Streptococcus equi subsp. zooepidemicus (strain H70): serS (C0ME07; by sequence model)
- Streptococcus equi subsp. zooepidemicus (strain MGCS10565): serS (B4U1C3; by sequence model)
- Streptococcus gordonii (strain Challis / ATCC 35105 / BCRC 15272 / CH1 / DL1 / V288): serS (A8AYV0; by sequence model)
- Streptococcus mutans serotype c (strain ATCC 700610 / UA159): serS (Q8DSB7; by sequence model)
- Streptococcus pneumoniae (strain 70585): serS (C1C5E8; by sequence model)
- Streptococcus pneumoniae (strain ATCC 700669 / Spain 23F-1): serS (B8ZLH8; by sequence model)
- Streptococcus pneumoniae (strain ATCC BAA-255 / R6): serS (Q8DR22; by sequence model)
- Streptococcus pneumoniae (strain Hungary19A-6): serS (B1I9K5; by sequence model)
- Streptococcus pneumoniae (strain JJA): serS (C1CCH7; by sequence model)
- Streptococcus pneumoniae (strain P1031): serS (C1CIR2; by sequence model)
- Streptococcus pneumoniae (strain Taiwan19F-14): serS (C1CPS1; by sequence model)
- Streptococcus pneumoniae serotype 19F (strain G54): serS (B5E7F2; by sequence model)
- Streptococcus pneumoniae serotype 2 (strain D39 / NCTC 7466): serS (Q04M63; by sequence model)
- Streptococcus pneumoniae serotype 4 (strain ATCC BAA-334 / TIGR4): serS (Q97SG0; by sequence model)
- Streptococcus pyogenes serotype M1: serS (Q99YE2; by sequence model)
- Streptococcus pyogenes serotype M12 (strain MGAS2096): serS (Q1JA99; by sequence model)
- Streptococcus pyogenes serotype M12 (strain MGAS9429): serS (Q1JKF1; by sequence model)
- Streptococcus pyogenes serotype M18 (strain MGAS8232): serS (Q8NZN7; by sequence model)
- Streptococcus pyogenes serotype M2 (strain MGAS10270): serS (Q1JFE4; by sequence model)
- Streptococcus pyogenes serotype M28 (strain MGAS6180): serS (Q48RS8; by sequence model)
- Streptococcus pyogenes serotype M3 (strain ATCC BAA-595 / MGAS315): serS (P0DG56; by sequence model)
- Streptococcus pyogenes serotype M3 (strain SSI-1): serS (P0DG57; by sequence model)
- Streptococcus pyogenes serotype M4 (strain MGAS10750): serS (Q1J594; by sequence model)
- Streptococcus pyogenes serotype M49 (strain NZ131): serS (B5XHX4; by sequence model)
- Streptococcus pyogenes serotype M5 (strain Manfredo): serS (A2RCY1; by sequence model)
- Streptococcus pyogenes serotype M6 (strain ATCC BAA-946 / MGAS10394): serS (Q5XAF1; by sequence model)
- Streptococcus sanguinis (strain SK36): serS (A3CQ45; by sequence model)
- Streptococcus thermophilus (strain ATCC BAA-491 / LMD-9): serS (Q03MA3; by sequence model)
- Streptococcus uberis (strain ATCC BAA-854 / 0140J): serS (B9DVD8; by sequence model)
- Streptomyces avermitilis (strain ATCC 31267 / DSM 46492 / JCM 5070 / NBRC 14893 / NCIMB 12804 / NRRL 8165 / MA-4680): serS1 (Q82FK8; by sequence model); serS2 (Q82KS8; by sequence model)
- Streptomyces coelicolor (strain ATCC BAA-471 / A3(2) / M145): serS (Q9ZBX1; by sequence model)
- Streptomyces griseus subsp. griseus (strain JCM 4626 / CBS 651.72 / NBRC 13350 / KCC S-0626 / ISP 5235): serS (B1VP80; by sequence model)
- Stutzerimonas stutzeri (strain A1501) (Pseudomonas stutzeri): serS (A4VLU7; by sequence model)
- Sulfolobus acidocaldarius (strain ATCC 33909 / DSM 639 / JCM 8929 / NBRC 15157 / NCIMB 11770): serS (Q4J8I4; by sequence model)
- Sulfurihydrogenibium sp. (strain YO3AOP1): serS (B2VA33; by sequence model)
- Sulfurimonas denitrificans (strain ATCC 33889 / DSM 1251) (Thiomicrospira denitrificans (strain ATCC 33889 / DSM 1251)): serS (Q30PY7; by sequence model)
- Sulfurisphaera tokodaii (strain DSM 16993 / JCM 10545 / NBRC 100140 / 7) (Sulfolobus tokodaii): serS (Q970Y4; by sequence model)
- Sulfurovum sp. (strain NBC37-1): serS (A6QBP2; by sequence model)
- Symbiobacterium thermophilum (strain DSM 24528 / JCM 14929 / IAM 14863 / T): serS (Q67TJ8; by sequence model)
- Synechococcus elongatus (strain ATCC 33912 / PCC 7942 / FACHB-805) (Anacystis nidulans R2): serS (Q8GMR7; by sequence model)
- Synechococcus sp. (strain CC9311): serS (Q0I8C9; by sequence model)
- Synechococcus sp. (strain CC9605): serS (Q3AM35; by sequence model)
- Synechococcus sp. (strain CC9902): serS (Q3AV47; by sequence model)
- Synechococcus sp. (strain JA-2-3B'a(2-13)) (Cyanobacteria bacterium Yellowstone B-Prime): serS (Q2JKN4; by sequence model)
- Synechococcus sp. (strain JA-3-3Ab) (Cyanobacteria bacterium Yellowstone A-Prime): serS (Q2JXL1; by sequence model)
- Synechococcus sp. (strain RCC307): serS (A5GRE1; by sequence model)
- Synechococcus sp. (strain WH7803): serS (A5GN16; by sequence model)
- Synechocystis sp. (strain ATCC 27184 / PCC 6803 / Kazusa): serS (P73201; by sequence model)
- Syntrophobacter fumaroxidans (strain DSM 10017 / MPOB): serS (A0LI63; by sequence model)
- Syntrophomonas wolfei subsp. wolfei (strain DSM 2245B / Goettingen): serS (Q0B0Y5; by sequence model)
- Syntrophotalea carbinolica (strain DSM 2380 / NBRC 103641 / GraBd1) (Pelobacter carbinolicus): serS (Q3A7Q8; by sequence model)
- Teredinibacter turnerae (strain ATCC 39867 / T7901): serS (C5BIK4; by sequence model)
- Thermoanaerobacter pseudethanolicus (strain ATCC 33223 / 39E) (Clostridium thermohydrosulfuricum): serS (B0KAI8; by sequence model)
- Thermoanaerobacter sp. (strain X514): serS (B0K0Z5; by sequence model)
- Thermobifida fusca (strain YX): serS (Q47TZ5; by sequence model)
- Thermococcus gammatolerans (strain DSM 15229 / JCM 11827 / EJ3): serS (C5A226; by sequence model)
- Thermococcus kodakarensis (strain ATCC BAA-918 / JCM 12380 / KOD1) (Pyrococcus kodakaraensis (strain KOD1)): serS (Q5JE75; by sequence model)
- Thermococcus onnurineus (strain NA1): serS (B6YWW5; by sequence model)
- Thermococcus sibiricus (strain DSM 12597 / MM 739): serS (C6A4A3; by sequence model)
- Thermodesulfovibrio yellowstonii (strain ATCC 51303 / DSM 11347 / YP87): serS (B5YGU2; by sequence model)
- Thermomicrobium roseum (strain ATCC 27502 / DSM 5159 / P-2): serS (B9L131; by sequence model)
- Thermoplasma acidophilum (strain ATCC 25905 / DSM 1728 / JCM 9062 / NBRC 15155 / AMRC-C165): serS (Q9HKX5; by sequence model)
- Thermoplasma volcanium (strain ATCC 51530 / DSM 4299 / JCM 9571 / NBRC 15438 / GSS1): serS (Q979Z3; by sequence model)
- Thermosipho africanus (strain TCF52B): serS (B7IFW4; by sequence model)
- Thermosipho melanesiensis (strain DSM 12029 / CIP 104789 / BI429): serS (A6LJM6; by sequence model)
- Thermosynechococcus vestitus (strain NIES-2133 / IAM M-273 / BP-1): serS (Q8DIN0; by sequence model)
- Thermotoga maritima (strain ATCC 43589 / DSM 3109 / JCM 10099 / NBRC 100826 / MSB8): serS (Q9X199; by sequence model)
- Thermotoga neapolitana (strain ATCC 49049 / DSM 4359 / NBRC 107923 / NS-E): serS (B9K8V5; by sequence model)
- Thermotoga petrophila (strain ATCC BAA-488 / DSM 13995 / JCM 10881 / RKU-1): serS (A5IMJ4; by sequence model)
- Thermotoga sp. (strain RQ2): serS (B1LBU6; by sequence model)
- Thermus thermophilus (strain ATCC 27634 / DSM 579 / HB8): serS (Q5SJX7; by sequence model)
- Thermus thermophilus (strain ATCC BAA-163 / DSM 7039 / HB27): serS (P34945)
- Thioalkalivibrio sulfidiphilus (strain HL-EbGR7): serS (B8GQ80; by sequence model)
- Thiobacillus denitrificans (strain ATCC 25259 / T1): serS (Q3SJH9; by sequence model)
- Tolumonas auensis (strain DSM 9187 / NBRC 110442 / TA 4): serS (C4L937; by sequence model)
- Treponema denticola (strain ATCC 35405 / DSM 14222 / CIP 103919 / JCM 8153 / KCTC 15104): serS (Q73KB2; by sequence model)
- Treponema pallidum (strain DSM 117211 / Nichols): serS (O83653; by sequence model)
- Treponema pallidum subsp. pallidum (strain SS14): serS (B2S3N6; by sequence model)
- Trichlorobacter lovleyi (strain ATCC BAA-1151 / DSM 17278 / SZ) (Geobacter lovleyi): serS (B3EAQ9; by sequence model)
- Trichodesmium erythraeum (strain IMS101): serS (Q10YR2; by sequence model)
- Trichormus variabilis (strain ATCC 29413 / PCC 7937) (Anabaena variabilis): serS (Q3MCE0; by sequence model)
- Tropheryma whipplei (strain TW08/27) (Whipple's bacillus): serS (Q83HA1; by sequence model)
- Tropheryma whipplei (strain Twist) (Whipple's bacillus): serS (Q83FJ7; by sequence model)
- Ureaplasma parvum serovar 3 (strain ATCC 27815 / 27 / NCTC 11736): serS (B1AI95; by sequence model)
- Ureaplasma parvum serovar 3 (strain ATCC 700970): serS (Q9PR38; by sequence model)
- Ureaplasma urealyticum serovar 10 (strain ATCC 33699 / Western): serS (B5ZAT6; by sequence model)
- Variovorax paradoxus (strain S110): serS (C5CWN5; by sequence model)
- Verminephrobacter eiseniae (strain EF01-2): serS (A1WP10; by sequence model)
- Vesicomyosocius okutanii subsp. Calyptogena okutanii (strain HA): serS (A5CVL9; by sequence model)
- Vibrio atlanticus (strain LGP32) (Vibrio splendidus (strain Mel32)): serS (B7VH19; by sequence model)
- Vibrio campbellii (strain ATCC BAA-1116): serS (A7MSW8; by sequence model)
- Vibrio cholerae serotype O1 (strain ATCC 39315 / El Tor Inaba N16961): serS (Q9KSZ6; by sequence model)
- Vibrio cholerae serotype O1 (strain ATCC 39541 / Classical Ogawa 395 / O395): serS (A5F2H1; by sequence model)
- Vibrio cholerae serotype O1 (strain M66-2): serS (C3LU07; by sequence model)
- Vibrio parahaemolyticus serotype O3:K6 (strain RIMD 2210633): serS (Q87QP1; by sequence model)
- Vibrio vulnificus (strain CMCP6): serS (Q8D8M6; by sequence model)
- Vibrio vulnificus (strain YJ016): serS (Q7MLV2; by sequence model)
- Wigglesworthia glossinidia brevipalpis: serS (Q8D265; by sequence model)
- Wolbachia pipientis subsp. Culex pipiens (strain wPip): serS (B3CQ06; by sequence model)
- Wolbachia pipientis wMel: serS (Q73IW5; by sequence model)
- Wolbachia sp. subsp. Brugia malayi (strain TRS): serS (Q5GSH2; by sequence model)
- Wolinella succinogenes (strain ATCC 29543 / DSM 1740 / CCUG 13145 / JCM 31913 / LMG 7466 / NCTC 11488 / FDC 602W) (Vibrio succinogenes): serS (Q7M9J5; by sequence model)
- Xanthobacter versatilis: serS (A7INN1; by sequence model)
- Xanthomonas campestris pv. campestris (strain 8004): serS (Q4UTD4; by sequence model)
- Xanthomonas campestris pv. campestris (strain ATCC 33913 / DSM 3586 / NCPPB 528 / LMG 568 / P 25): serS (Q8PA92; by sequence model)
- Xanthomonas campestris pv. campestris (strain B100): serS (B0RUV8; by sequence model)
- Xanthomonas citri pv. citri (strain 306): serS (Q8PLY2; by sequence model)
- Xanthomonas euvesicatoria pv. vesicatoria (strain 85-10) (Xanthomonas campestris pv. vesicatoria): serS (Q3BUY8; by sequence model)
- Xanthomonas oryzae pv. oryzae (strain MAFF 311018): serS (Q2P3Y4; by sequence model)
- Xylella fastidiosa (strain 9a5c): serS (Q9PB58; by sequence model)
- Xylella fastidiosa (strain M12): serS (B0U3G5; by sequence model)
- Xylella fastidiosa (strain M23): serS (B2I631; by sequence model)
- Xylella fastidiosa (strain Temecula1 / ATCC 700964): serS (Q87BX8; by sequence model)
- Yersinia enterocolitica serotype O:8 / biotype 1B (strain NCTC 13174 / 8081): serS (A1JMG0; by sequence model)
- Yersinia pestis: serS (Q8ZGC4; by sequence model)
- Yersinia pestis (strain Pestoides F): serS (A4TN29; by sequence model)
- Yersinia pestis bv. Antiqua (strain Angola): serS (A9R5V2; by sequence model)
- Yersinia pestis bv. Antiqua (strain Antiqua): serS (Q1CA85; by sequence model)
- Yersinia pestis bv. Antiqua (strain Nepal516): serS (Q1CGF1; by sequence model)
- Yersinia pseudotuberculosis serotype I (strain IP32953): serS (Q66CJ9; by sequence model)
- Yersinia pseudotuberculosis serotype IB (strain PB1/+): serS (B2KA12; by sequence model)
- Yersinia pseudotuberculosis serotype O:1b (strain IP 31758): serS (A7FJY0; by sequence model)
- Yersinia pseudotuberculosis serotype O:3 (strain YPIII): serS (B1JRF0; by sequence model)
- Zymomonas mobilis subsp. mobilis (strain ATCC 31821 / ZM4 / CP4): serS (Q5NNV0; by sequence model)

Literature: PMID:4906848, PMID:10764807, PMID:24095058, PMID:22353712, PMID:19423848, PMID:10966471

Enzyme classification: EC 6.1.1.11, serine--tRNA ligase
Gene Ontology function: GO:0004828 serine-tRNA ligase activity
Cross-references: EcoCyc SERINE--TRNA-LIGASE-RXN; MetaCyc SERINE--TRNA-LIGASE-RXN; KEGG R03662
Rhea entry RHEA:12292. (part 3 of 3)
